Organism: Escherichia coli K-12 MG1655
Source: RegulonDB 14.5
Location: 3178115-3181581, forward strand
Promoter sequences: the transcription start is the capital letter

Genes in order:
1. tolC (b3035): outer membrane channel TolC
2. ygiB (b3037): DUF1190 domain-containing protein YgiB
3. ygiC (b3038): peptide—spermidine ligase YgiC

Transcription units:
- tolC, ygiB, ygiC, from promoter tolCp4 (sigma38), start -41 from tolC, sequence ggcacgtaacgccaaccttttgcggtagcggcttctgctagaatccgcaataattttacaGtttgatcgcgctaaatactg; activated by MarA, SoxS, Rob. Strong evidence, PMID 20545840, 31271063, 19502391, 12670992, 14523115, 35648476, 17426813, 12399493, 29128373, 31964733, 18673442.
- tolC, ygiB, ygiC, from promoter tolCp1, start -111 from tolC, sequence gtgaatttcagcgacgtttgactgccgtttgagcagtcatgtgttaaattgaggcacattAacgccctatggcacgtaacg. Strong evidence, PMID 20545840, 31271063, 31964733.
- tolC, ygiB, ygiC, from promoter tolCp2, start -103 from tolC, sequence cagcgacgtttgactgccgtttgagcagtcatgtgttaaattgaggcacattaacgccctAtggcacgtaacgccaacctt; activated by PhoP-phosphorylated. Strong evidence, PMID 20545840, 31271063, 31964733.
- tolC, ygiB, ygiC, from promoter tolCp3, start -53 from tolC, sequence ttaacgccctatggcacgtaacgccaaccttttgcggtagcggcttctgctagaatccgcAataattttacagtttgatcg; activated by SoxS, Rob, MarA. Strong evidence, PMID 20545840, 31271063, 19502391, 12670992, 14523115, 35648476, 12399493, 31964733, 18673442.

Operon: tolC-ygiBC
